A biochemical reaction

[Equation]
UDP-N-acetyl-alpha-D-glucosamine + Estradiol-17alpha 3-D-glucuronoside <=> UDP + 17alpha-(N-Acetyl-D-glucosaminyl)-estradiol 3-D-glucuronoside

[Compounds]
- UDP (C00015, C9H14N2O12P2)
- UDP-N-acetyl-alpha-D-glucosamine (C00043, C17H27N3O17P2)
- Estradiol-17alpha 3-D-glucuronoside (C04300, C24H32O8)
- 17alpha-(N-Acetyl-D-glucosaminyl)-estradiol 3-D-glucuronoside (C04806, C32H45NO13)

[Substrate-product pairs]
- UDP / UDP-N-acetyl-alpha-D-glucosamine (RC00005)
- Estradiol-17alpha 3-D-glucuronoside / 17alpha-(N-Acetyl-D-glucosaminyl)-estradiol 3-D-glucuronoside (RC00049)

The reaction described above: UDP-N-acetyl-D-glucosamine:estradiol-17alpha-3-D-glucuronoside 17alpha-N-acetylglucosaminyltransferase
KEGG reaction R04451

[Enzymes]
- steroid N-acetylglucosaminyltransferase (EC 2.4.1.39)

[Cross-references]
- RHEA: 14156
